HOPS/Tmub1 involvement in the NF-kB-mediated inflammatory response through the modulation of TRAF6
HOPS/Tmub1 involvement in the NF-kB-mediated inflammatory response through the modulation of TRAF6. Marina Maria Bellet, et al. Cell Death Dis. 2020 Oct;11(10):865. PMC7567074, F8

HOPS inhibits TRAF6 proteasomal degradation leading to a higher TRAF6 protein amount in the cell. TRAF6 triggers IKKγ, which in turn activates NF-κB with subsequent nuclear translocation. Once in the nucleus NF-κB acts as transcription factor and regulates its target genes transcription.

Text mining of the figure suggests these Homo sapiens genes: TRAF6, ALPL, NFKB1, NFKB2, REL, RELA, RELB
